Targeting non-coding RNAs to overcome cancer therapy resistance
Targeting non-coding RNAs to overcome cancer therapy resistance. BaoQing Chen, et al. Signal Transduct Target Ther. 2022;7:121. PMC9008121, F2

Mechanisms of therapy resistance mediated by ncRNAs. Examples of the common mechanisms of cancer cell resistance to tyrosine kinase inhibitors, chemotherapy, radiation, and immune checkpoint inhibitors mediated by miRNAs, lncRNAs, or circRNAs. The common mechanisms include (1) modulation of defending intrinsic pathways against the xenobiotics, e.g., miR-27a directly binds to SLC7A11 and decreases the glutathione (GSH), which binds cisplatin and detoxifies the intracellular environment, thus a decrease of miR-27a is responsible for cisplatin resistance; (2) promoting survival signaling pathways, e.g., lncARSR, which is packed by hnRNPA2B1 and then binds to miR-34a and miR-449, indirectly upregulates AXL and c-MET to contribute to sunitinib resistance; MIR100HG and its embedded miRNAs, miR-100 and miR-125b, mediate cetuximab resistance by activating Wnt signaling; circRNA-SORE directly binds to oncogenic protein YBX1 and prolongs its half-life by blocking its transfer into the nucleus, where it is degraded by PRP19 to trigger sorafenib resistance; (3) accelerating DNA damage repair, e.g., miR-410 inhibits the translation of PTEN, leading to the activation of the PI3K/mTOR signaling and accelerating DNA damage repair to induce radiotherapy resistance; circAKT3 inhibits miR-198, which in turn activates the PI3K/AKT signaling and triggers cisplatin resistance; (4) inducing genomic instability, e.g., lncRNA CCAT2 binds with BOP1 and AURKB to induce chromosomal instability (CIN) and resistance to 5-flurouracil (5-FU) and oxaliplatin; (5) inhibition of cell apoptosis or autophagy, e.g., miR-541 targets Ras-related protein RAB1B and autophagy-related gene 2 A (ATG2A), inhibiting autophagy, and further accelerates sorafenib resistance; (6) regulating cell metabolism, e.g., MACC1-AS1 binds and inhibits miR-145-5p, derepressing to key elements (CPT1 and ACS) of the fatty acid oxidation pathway, leading to resistance to the FOLFOX chemotherapy regimen; and (7) tuning the infiltrated immune cells, including T cells, myeloid-derived suppressor cells (MDSCs), and natural killer cells in the tumor immune microenvironment, e.g., circMET sponges miR-30-5p and indirectly inhibits the chemotactic molecule CXCL10, hence blocking CD8+ immune cell trafficking; LINK-A facilitates the degradation of TP53 and Rb, thus decreasing the number of CD8+ T cells and granzyme B NK cells; circUHRF1 binds and inhibits miR-449c-5p, upregulating TIM-3, to inhibit NK cell function; and miR-146a, miR-155, miR-125b, miR-100, let-7e, miR-125a, miR-146b, and miR-99b are released by melanoma cells via extracellular vesicles and internalized into myeloid cells to drive MDSC differentiation.

Candidate Homo sapiens genes, from OCR of the figure and alias matching: LNCARSR, GATA6, LINC00312, YBX1, RAB18, MIR100HG, ATG2A, AGO2, TOP1, TOP2A, MAT2A, POLQ, PRKDC, PTEN, AXL, CCAT2, AURKB, MIR936, SLC7A11, TP53, COMP, CXCL10
Candidate Mus musculus genes, from OCR of the figure and alias matching: Gata6, Ybx1, Rab18, Mir100hg, Atg2a, Ago2, Top1, Top2a, Mat2a, Polq, Prkdc, Pten, Axl, tor, Aurkb, Slc7a11, ag, Comp, Cxcl10
